(R)-mevalonate degradation: steps and enzymes across species

Class: Metabolic intermediate metabolism. Curated in 2 organisms.

Sub-pathway: (S)-3-hydroxy-3-methylglutaryl-CoA from (R)-mevalonate
Step 1 of 1:
- Probable 3-hydroxy-3-methylglutaryl-coenzyme A reductase (EC 1.1.1.88), 1 protein: (R)-mevalonate + 2 NAD(+) + CoA = (3S)-3-hydroxy-3-methylglutaryl-CoA + 2 NADH + 2 H(+)
- 3-hydroxy-3-methylglutaryl-coenzyme A reductase (EC 1.1.1.88), 1 protein: (R)-mevalonate + 2 NAD(+) + CoA = (3S)-3-hydroxy-3-methylglutaryl-CoA + 2 NADH + 2 H(+)
